RSPH1: pathway-derived functional interactions
Reactome functional interaction network. Organism: Homo sapiens.

RSPH1 is acted on by [expression control] SIX5.